iCstrKCNa01FB23 (BioModels MODEL2304270005): 2-Oxocarboxylic acid metabolism
Organism: Corynebacterium striatum
27 reactions and 24 genes.

1. Acetylornithine deacetylase (ACODA), EC 3.5.1.16
   N2-Acetyl-L-ornithine + H2O -> Acetate + Ornithine  (cytosol)
   Genes: WP_086890682

2. Ornithine transacetylase (ORNTAC), EC 2.3.1.35
   N2-Acetyl-L-ornithine + L-Glutamate <-> N-Acetyl-L-glutamate + Ornithine  (cytosol)
   Genes: WP_086891335 or WP_086891966

3. Acetylglutamate kinase (ACGK), EC 2.7.2.8
   N-Acetyl-L-glutamate + ATP -> N-Acetyl-L-glutamyl 5-phosphate + ADP  (cytosol)
   Genes: WP_086891336

4. N-acetyl-g-glutamyl-phosphate reductase (AGPR), EC 1.2.1.38
   N-Acetyl-L-glutamate 5-semialdehyde + NADP+ + Phosphate <-> N-Acetyl-L-glutamyl 5-phosphate + H+ + NADPH  (cytosol)
   Genes: WP_086891334

5. Aspartate-semialdehyde dehydrogenase (ASAD), EC 1.2.1.11
   L-Aspartate 4-semialdehyde + NADP+ + Phosphate <-> 4-Phospho-L-aspartate + H+ + NADPH  (cytosol)
   Genes: WP_086892248

6. Aspartate kinase (ASPK), EC 2.7.2.4
   L-Aspartate + ATP <-> 4-Phospho-L-aspartate + ADP  (cytosol)
   Genes: WP_086892249

7. Dihydroxy-acid dehydratase (2,3-dihydroxy-3-methylbutanoate) (DHAD1), EC 4.2.1.9
   (R)-2,3-Dihydroxy-3-methylbutanoate -> 3-Methyl-2-oxobutanoate + H2O  (cytosol)
   Genes: WP_086891509

8. 2-isopropylmalate synthase (IPPS), EC 2.3.3.13
   3-Methyl-2-oxobutanoate + Acetyl-CoA + H2O -> 3-Carboxy-3-hydroxy-4-methylpentanoate + CoA + H+  (cytosol)
   Genes: WP_086892252

9. 2-isopropylmalate hydratase (IPPMIb), EC 4.2.1.33
   2-Isopropylmaleate + H2O <-> 3-Carboxy-3-hydroxy-4-methylpentanoate  (cytosol)
   Genes: WP_086891484 and WP_086891485

10. Valine transaminase (VALTA), EC 2.6.1.6
   2-Oxoglutarate + L-Valine <-> 3-Methyl-2-oxobutanoate + L-Glutamate  (cytosol)
   Genes: WP_086892372

11. N-acetylglutamate synthase (ACGS), EC 2.3.1.1
   Acetyl-CoA + L-Glutamate -> N-Acetyl-L-glutamate + CoA + H+  (cytosol)
   Genes: WP_086891335

12. Acetylornithine transaminase (ACOTA), EC 2.6.1.11
   N2-Acetyl-L-ornithine + 2-Oxoglutarate <-> N-Acetyl-L-glutamate 5-semialdehyde + L-Glutamate  (cytosol)
   Genes: WP_086891337

13. L-alanine transaminase (ALATA_L), EC 2.6.1.2
   2-Oxoglutarate + L-Alanine <-> L-Glutamate + Pyruvate  (cytosol)
   Genes: WP_086891642

14. Aspartate transaminase (ASPTA), EC 2.6.1.1
   2-Oxoglutarate + L-Aspartate <-> L-Glutamate + Oxaloacetate  (cytosol)
   Genes: WP_086890622 or WP_086891642 or WP_086891994

15. Isoleucine transaminase (ILETA), EC 2.6.1.42
   2-Oxoglutarate + L-Isoleucine <-> (S)-3-Methyl-2-oxopentanoate + L-Glutamate  (cytosol)
   Genes: WP_086892372

16. Leucine transaminase (LEUTA), EC 2.6.1.67
   2-Oxoglutarate + L-Leucine <-> 4-Methyl-2-oxopentanoate + L-Glutamate  (cytosol)
   Genes: WP_086892372

17. Phenylalanine transaminase (PHETA1), EC 2.6.1.9
   2-Oxoglutarate + L-Phenylalanine <-> L-Glutamate + Phenylpyruvate  (cytosol)
   Genes: WP_086891642

18. Citrate synthase (CS), EC 2.3.3.3
   Acetyl-CoA + H2O + Oxaloacetate -> Citrate + CoA + H+  (cytosol)
   Genes: WP_086891782 or WP_086891961

19. Aconitase (ACONT), EC 4.2.1.3
   Citrate <-> Isocitrate  (cytosol)
   Genes: WP_086891417

20. Isocitrate dehydrogenase (NAD) (ICDHx), EC 1.1.1.41
   Isocitrate + NAD+ <-> 2-Oxoglutarate + CO2 + NADH  (cytosol)

21. Isocitrate dehydrogenase (NADP) (ICDHyr), EC 1.1.1.42
   Isocitrate + NADP+ <-> 2-Oxoglutarate + CO2 + NADPH  (cytosol)
   Genes: WP_086891984

22. 2-aceto-2-hydroxybutanoate synthase (ACHBS), EC 2.2.1.6
   2-Oxobutanoate + H+ + Pyruvate -> (S)-2-Aceto-2-hydroxybutanoate + CO2  (cytosol)
   Genes: WP_086891865

23. Acetolactate synthase (ACLS), EC 2.2.1.6
   H+ + 2 Pyruvate -> (S)-2-Acetolactate + CO2  (cytosol)
   Genes: WP_049160175 or WP_086891865 or (WP_049160175 and WP_086891507)

24. Dihydroxy-acid dehydratase (2,3-dihydroxy-3-methylpentanoate) (DHAD2), EC 4.2.1.9
   (R)-2,3-Dihydroxy-3-methylpentanoate -> (S)-3-Methyl-2-oxopentanoate + H2O  (cytosol)
   Genes: WP_086891509

25. 3-isopropylmalate dehydrogenase (IPMD), EC 1.1.1.85
   3-Carboxy-2-hydroxy-4-methylpentanoate + NAD+ -> 3-Carboxy-4-methyl-2-oxopentanoate + H+ + NADH  (cytosol)
   Genes: WP_086891502

26. 2-Oxo-4-methyl-3-carboxypentanoate decarboxylation (OMCDC), EC 1.1.1.85
   3-Carboxy-4-methyl-2-oxopentanoate + H+ -> 4-Methyl-2-oxopentanoate + CO2  (cytosol)
   Genes: none (spontaneous)

27. 3-isopropylmalate dehydratase (IPPMIa), EC 4.2.1.33
   3-Carboxy-2-hydroxy-4-methylpentanoate <-> 2-Isopropylmaleate + H2O  (cytosol)
   Genes: WP_086891484 and WP_086891485

Genes: WP_086891336, WP_086891335, WP_086891865, WP_049160175, WP_086891507, WP_086890682, WP_086891417, WP_086891337, WP_086891334, WP_086891642, WP_086892248, WP_086892249, WP_086890622, WP_086891994, WP_086891782, WP_086891961, WP_086891509, WP_086891984, WP_086892372, WP_086891502, WP_086891484, WP_086891485, WP_086892252, WP_086891966